Reaction: hexadecanoate:hydrogen-peroxide oxidoreductase
KEGG reaction R01703

[Equation]
Hexadecanoic acid + 2 Hydrogen peroxide <=> Pentadecanal + CO2 + 3 H2O

[Compounds]
* H2O (C00001, H2O)
* CO2 (C00011, CO2)
* Hydrogen peroxide (C00027, H2O2)
* Hexadecanoic acid (C00249, C16H32O2)
* Pentadecanal (C01948, C15H30O)

[Substrate-product pairs]
* Hexadecanoic acid / Pentadecanal (RC00584)

[Enzymes]
* fatty-acid peroxidase (EC 1.11.1.3)

[Cross-references]
* RHEA: 23963
